Reaction: cis-beta-D-glucosyl-2-hydroxycinnamate (MNXM1103327) + H2O (WATER) = cis-2-coumarate (MNXM1107777) + D-glucose (MNXM1364061)
Mass and charge balanced.
Compounds:
- cis-beta-D-glucosyl-2-hydroxycinnamate (MNXM1103327; chebi:62223), C15H17O8, charge -1, SMILES O=C([O-])/C=C\C1=C(O[C@@H]2O[C@H](CO)[C@@H](O)[C@H](O)[C@H]2O)C=CC=C1
- H2O (WATER; mnx:WATER), H2O, charge 0, SMILES [H]O[H]
- cis-2-coumarate (MNXM1107777; chebi:47921), C9H7O3, charge -1, SMILES O=C([O-])/C=C\C1=CC=CC=C1O
- D-glucose (MNXM1364061; chebi:4167), C6H12O6, charge 0, SMILES OC[C@H]1OC(O)[C@H](O)[C@@H](O)[C@@H]1O

The same reaction in each source database:
- BiGG: D-Glucose + H+ + Cis-2-Hydroxy cinnamate = H2O H2O + Cis-beta-D-Glucosyl-2-hydroxycinnamate
- KEGG: cis-beta-D-Glucosyl-2-hydroxycinnamate + H2O <=> cis-2-Hydroxycinnamate + D-Glucose
- MetaCyc: cis-beta-D-glucosyl-2-hydroxycinnamate + H2O => cis-2-coumarate + D-glucopyranose
- ModelSEED: H2O + beta-D-Glucosyl-2-coumarinate = D-Glucose + 2-Coumarinate
- VMH: Water + cis-beta-D-Glucosyl-2-hydroxycinnamate => h + D-glucose + cis-2-coumarate

Names: Beta-D-Glucosyl-2-coumarinate glucohydrolase; beta-D-glucosyl-2-coumarinate glucohydrolase; beta-D-Glucosyl-2-coumarinate glucohydrolase; R04998; beta-glucosidase
EC numbers: 3.2.1.21 (beta-glucosidase)
Source identifiers: BiGG BDG2HCGHD, KEGG R04998, MetaCyc RXN-8036, ModelSEED rxn03402, VMH BDG2HCGHD
MetaNetX MNXR190732
